Reaction: reduced [NADPH--hemoprotein reductase] (MNXM1090405) + methyl (2E,6E)-farnesoate (MNXM5369) + O2 (MNXM735438) = oxidized [NADPH--hemoprotein reductase] (MNXM1090406) + juvenile hormone III (MNXM2685) + H2O (WATER)
Not balanced or not checked.
Compounds:
- reduced [NADPH--hemoprotein reductase] (MNXM1090405; rheaG:11964)
- methyl (2E,6E)-farnesoate (MNXM5369; chebi:80535), C16H26O2, charge 0, SMILES COC(=O)/C=C(\C)CC/C=C(\C)CCC=C(C)C
- O2 (MNXM735438; chebi:15379), O2, charge 0, SMILES O=O
- oxidized [NADPH--hemoprotein reductase] (MNXM1090406; rheaG:11965)
- juvenile hormone III (MNXM2685; chebi:27493), C16H26O3, charge 0, SMILES COC(=O)/C=C(\C)CC/C=C(\C)CC[C@H]1OC1(C)C
- H2O (WATER; mnx:WATER), H2O, charge 0, SMILES [H]O[H]

The same reaction in each source database:
- Rhea: methyl (2E,6E)-farnesoate + reduced [NADPH--hemoprotein reductase] + O2 = juvenile hormone III + oxidized [NADPH--hemoprotein reductase] + H2O + H(+)

Names: methyl farnesoate epoxidase
EC numbers: 1.14.14.127 (methyl farnesoate epoxidase)
Source identifiers: Rhea 43728
MetaNetX MNXR168390
